CMTM6 (CKLF-like MARVEL transmembrane domain containing 6)
Signalling relations curated in SPIKE. Organism: Homo sapiens.

- Interacts with: TMBIM4 (Y2H) [PMID 17145710, 17353931]